L-histidine degradation III (MetaCyc pathway)

9 reactions in ModelSEED biochemistry, ordered through shared intermediates.

1. L-Histidine <=> NH3 + Urocanate
  L-histidine ammonia-lyase (urocanate-forming), rxn00867; EC 4.3.1.3; dG'0 1.7 +/- 1.4 kcal/mol (openTECR)
2. 4-Imidazolone-5-propanoate <=> H2O + Urocanate
  4,5-Dihydro-4-oxo-5-imidazolepropanoate hydro-lyase, rxn02085; EC 4.2.1.49; dG'0 2.4 +/- 0.3 kcal/mol (openTECR)
3. H2O + 5-10-Methenyltetrahydrofolate <=> H+ + 10-Formyltetrahydrofolate
  5,10-Methenyltetrahydrofolate 5-hydrolase (decyclizing), rxn01211; EC 3.5.4.9; dG'0 -0.4 +/- 1.3 kcal/mol (openTECR)
4. H2O + 4-Imidazolone-5-propanoate => N-Formimino-L-glutamate
  4-imidazolone-5-propanoate amidohydrolase, rxn01642; EC 3.5.2.7
5. L-Glutamate + 5-Formiminotetrahydrofolate <=> Tetrahydrofolate + N-Formimino-L-glutamate
  5-Formiminotetrahydrofolate:L-glutamate N-formiminotransferase, rxn01641; EC 2.1.2.5; dG'0 0.7 +/- 1.2 kcal/mol (openTECR)
6. NH3 + 5-10-Methenyltetrahydrofolate => 2 H+ + 5-Formiminotetrahydrofolate
  5-Formiminotetrahydrofolate ammonia-lyase (cyclizing), rxn01654; EC 4.3.1.4
7. L-Glutamate + 5-Formiminotetrahydrofolate <=> N-Formimino-L-glutamate + THF-GLU-N
  unnamed reaction, rxn47589; EC 2.1.2.5
8. H2O + 5-10-METHENYL-THF-GLU-N <=> H+ + FORMYL-THF-GLU-N
  unnamed reaction, rxn46254; EC 3.5.4.9
9. 2 H+ + 5-Formiminotetrahydrofolate <=> NH3 + 5-10-METHENYL-THF-GLU-N
  unnamed reaction, rxn48027; EC 4.3.1.4

Classes: L-histidine Degradation; Proteinogenic Amino Acid Degradation; Amino Acid Degradation; Degradation/Utilization/Assimilation